# ATG13-ATG14-BECN1-PIK3C3-PIK3R4-RB1CC1, autophagy initiation complex
Organism: Homo sapiens
Complex Portal accession: CPX-26575
Assembly: Heterooctamer

Serine/threonine-protein kinase complex required to initiate autophagy to drive the disposal of molecular aggregates as well as damaged or superfluous organelles. Complex formed between the scaffolding subunit RB1CC1 (CPX-373) and endosomal sorting and late stage of autophagy components PIK3C3 and PIK3R4, regulatory subunit BECN1 (CPX-73) and the autophagy-specific subunit ATG14, which is responsible for autophagy-initiation and autophagy-specific functions. Autophagic dysfunction has been linked Parkinson's disease, as well several other major neurodegenerative diseases.

Properties: A larger complex (this complex) formed between the RB1CC1 component of the ULK1-ATG13-RB1CC1-ATG101 autophagy initiation complex (CPX-373) and the Phosphatidylinositol 3-kinase complex, class III, ATG14 variant (CPX-73). There are two main interfaces between RB1CC1 and CPX-73: 1) the first interface is formed between the RB1CC1 (166-181, 473-485) and BECN1 (BH3), a Bcl-2/Bcl-XL-binding region that regulates autophagy and apoptosis, supported by a zinc-finger motif, composed of BECN1 (C137, C140) and ATG14 (C43, C46) located behind the BH3 domain. 2) the second interface is formed between the globular ULD domain of RB1CC1 and the curved HSD domain of PIK3R4. PIK3R4 is key to the complex's structural formation and serves as a bridge between PIK3C3 and a ATG14:BECN1 dimer. PIK3C3's catalytic domain responsible for lipid kinase activity is ejected from the complex causing PIK3R4 to pivot, enabling the interaction with BECN1.

Gene Ontology: macroautophagy (GO:0016236); phosphatidylinositol kinase activity (GO:0052742); phosphatidylinositol 3-kinase complex, class III (GO:0035032)

Components:
the complex Phosphatidylinositol 3-kinase complex, class III, ATG14 variant (CPX-73), 1 copy
ATG13 (Autophagy-related protein 13, UniProt O75143), 1 copy
ULK1 (Serine/threonine-protein kinase ULK1, UniProt O75385), 1 copy
RB1CC1 (RB1-inducible coiled-coil protein 1, UniProt Q8TDY2), 2 copies

All protein subunits: ATG13, ATG14, BECN1, PIK3C3, PIK3R4, RB1CC1, ULK1
EC: 2.7.1.137, 2.7.11.1
Rhea reactions: RHEA:12709, RHEA:46608, RHEA:17989
Reactome: R-HSA-5683379, R-HSA-5676032
PDB structures: 9C82, 8SOI
EMDB maps: EMD-45297, EMD-40658
Evidence: biological system reconstruction evidence based on inference from background scientific knowledge used in manual assertion (ECO:0005547)
References: PMID 25490155, PMID 40442316, PMID 20643123